RAF1: innate immunity interactions
Curated in InnateDB. Organism: Homo sapiens.

ARRB2 physically interacts with RAF1 (physical interaction). anti tag coimmunoprecipitation, fibroblast, kidney, PMID 11226259
BCL2 physically interacts with RAF1 (physical interaction). anti tag coimmunoprecipitation, kidney cell line, PMID 15849194; two hybrid, PMID 8929532; pull down, PMID 8929532
BRAF physically interacts with RAF1 (physical interaction). anti tag coimmunoprecipitation, kidney cell line, PMID 16803888; coimmunoprecipitation, PMID 15035987; anti bait coimmunoprecipitation, PMID 20130576; anti bait coimmunoprecipitation, PMID 23934108
Cleavage reaction involving RAF1 and CASP9 (cleavage; RAF1 as enzyme target, CASP9 as enzyme). protease assay, PMID 15674327
Complex of 3 interactors (physical association). anti tag coimmunoprecipitation, kidney cell line, PMID 10783161
Complex of 4 interactors (physical association). anti bait coimmunoprecipitation, hepatoma cell line, PMID 11409918
Complex of 4 interactors (physical association). anti tag coimmunoprecipitation, fibroblast, kidney, PMID 11226259
GRB10 physically interacts with RAF1 (physical interaction). two hybrid, PMID 10585452; coimmunoprecipitation, epithelial cell, cervical cancer cell line, PMID 10585452; pull down, PMID 9553107; two hybrid, PMID 9553107
HRAS physically interacts with RAF1 (physical interaction). pull down, PMID 8332195; pull down, PMID 8332187; anti tag coimmunoprecipitation, kidney cell line, PMID 12379659; coimmunoprecipitation, epithelial cell, breast adenocarcinoma cell line, PMID 12379659; two hybrid, PMID 10922060; two hybrid, PMID 10783161; two hybrid, PMID 10545207; coimmunoprecipitation, epithelial cell, cervical cancer cell line, PMID 16041367; gst pull down, PMID 12391160; anti tag coimmunoprecipitation, fibroblast, kidney, PMID 11733498; molecular sieving, PMID 18073111; coimmunoprecipitation, PMID 9261098; pull down, PMID 19222999; pull down, PMID 8530446; pull down, PMID 9150145; two hybrid, PMID 8628317; two hybrid, PMID 10369681; pull down, PMID 15031288; two hybrid, PMID 14654780; two hybrid, PMID 9154803; two hybrid, PMID 12620389; pull down, PMID 14724584; pull down, PMID 9154803; pull down, PMID 10783161; two hybrid, PMID 9523700; two hybrid, PMID 7862125; pull down, PMID 7969158; affinity chromatography technology, PMID 7523381; affinity chromatography technology, PMID 15664191; affinity chromatography technology, PMID 11585923; fluorescent resonance energy transfer, PMID 20080631; pull down, PMID 20133694; fluorescent resonance energy transfer, PMID 15705808
IL2RB interacts with RAF1 (physical association). coimmunoprecipitation, peripheral blood mononuclear cell, PMID 1639773
MAPK1 physically interacts with RAF1 (physical interaction; RAF1 as enzyme, MAPK1 as enzyme target). protein kinase assay, PMID 15849194; enzymatic study, PMID 15664191; enzymatic study, PMID 16093354; enzymatic study, PMID 19058874; unspecified method, PMID 15664191
Phosphorylation of RAF1 by RAF1 (phosphorylation; RAF1 as enzyme, RAF1 as enzyme target). in-gel kinase assay, PMID 15925322
Phosphorylation of RAF1 by Ksr1 (phosphorylation; RAF1 as enzyme target, Ksr1 as enzyme). protein kinase assay, PMID 11134016
Phosphorylation of RAF1 by MAPK1 (phosphorylation; MAPK1 as enzyme, RAF1 as enzyme target). in-gel kinase assay, PMID 15664191
Phosphorylation of RAF1 by CAMK2A (phosphorylation; RAF1 as enzyme target, CAMK2A as enzyme). in-gel kinase assay, PMID 12954639
Phosphorylation of RAF1 by XIAP (phosphorylation; XIAP as enzyme, RAF1 as enzyme target). protein kinase assay, PMID 16964381
Phosphorylation of BAD by RAF1 (phosphorylation; RAF1 as enzyme, BAD as enzyme target). protein kinase assay, PMID 15849194
RAF1 interacts with MAP3K1 (physical association). anti bait coimmunoprecipitation, T-lymphocyte, PMID 10969079; affinity chromatography technology, PMID 10969079
RAF1 interacts with PIN1 (physical association). gst pull down, fibroblast, PMID 15664191; anti tag coimmunoprecipitation, fibroblast, kidney, PMID 15664191; coimmunoprecipitation, PMID 15664191
RAF1 physically interacts with AGTR1 (physical interaction). anti tag coimmunoprecipitation, fibroblast, kidney, PMID 11226259
RAF1 physically interacts with AKT1 (physical interaction). coimmunoprecipitation, epithelial cell, ovary adenocarcinoma cell line, PMID 12087097; anti tag coimmunoprecipitation, epithelial cell, ovary adenocarcinoma cell line, PMID 12087097; protein kinase assay, PMID 12087097; enzymatic study, PMID 10576742
RAF1 physically interacts with AKT1 (physical interaction; RAF1 as enzyme target, AKT1 as enzyme). coimmunoprecipitation, epithelial cell, ovary adenocarcinoma cell line, PMID 12087097; anti tag coimmunoprecipitation, epithelial cell, ovary adenocarcinoma cell line, PMID 12087097; protein kinase assay, PMID 12087097; enzymatic study, PMID 10576742
RAF1 physically interacts with CAMK2A (physical interaction). coimmunoprecipitation, thyroid cell line, PMID 12954639
RAF1 physically interacts with Grb10 (physical interaction). anti tag coimmunoprecipitation, kidney cell line, PMID 17535812
RAF1 physically interacts with KRAS (physical interaction). two hybrid, PMID 10783161; pull down, PMID 19029954; fluorescent resonance energy transfer, PMID 20080631
RAF1 physically interacts with KSR2 (physical interaction). anti tag coimmunoprecipitation, kidney cell line, PMID 12975377
RAF1 physically interacts with Ksr1 (physical interaction). pull down, fibroblast, PMID 9115393; enzymatic study, PMID 11134016
RAF1 physically interacts with MAP3K5 (physical interaction). anti tag coimmunoprecipitation, fibroblast, kidney, PMID 11427728; pull down, PMID 11427728
RAF1 physically interacts with PAK1 (physical interaction). coimmunoprecipitation, kidney cell line, PMID 11733498; anti tag coimmunoprecipitation, kidney cell line, PMID 11733498; gst pull down, PMID 11733498; pull down, PMID 11733498; enzymatic study, PMID 11733498
RAF1 physically interacts with PEBP1 (physical interaction). surface plasmon resonance, PMID 17097642; anti tag coimmunoprecipitation, fibroblast, kidney, PMID 11585904; coimmunoprecipitation, PMID 14654844; pull down, PMID 10757792
RAF1 physically interacts with PHB (physical interaction). gst pull down, PMID 16041367; coimmunoprecipitation, monocyte, histiocytic lymphoma cell, PMID 10523633; gst pull down, PMID 10523633; pull down, PMID 10523633; pull down, PMID 16041367; affinity chromatography technology, PMID 16041367
RAF1 physically interacts with PPP1CC (physical interaction). anti tag coimmunoprecipitation, fibroblast, kidney, PMID 12374792
RAF1 physically interacts with PRKCE (physical interaction). coimmunoprecipitation, kidney cell line, PMID 11350735
RAF1 physically interacts with RB1 (physical interaction). gst pull down, PMID 10523633; gst pull down, PMID 15485920; coimmunoprecipitation, monocyte, histiocytic lymphoma cell, PMID 15485920; in-gel kinase assay, PMID 15485920; enzymatic study, PMID 15485920; pull down, PMID 15485920; pull down, PMID 10523633; pull down, PMID 9819434; two hybrid, PMID 9819434; affinity chromatography technology, PMID 9819434
RAF1 physically interacts with RB1 (physical interaction; RAF1 as enzyme, RB1 as enzyme target). gst pull down, PMID 10523633; gst pull down, PMID 15485920; coimmunoprecipitation, monocyte, histiocytic lymphoma cell, PMID 15485920; in-gel kinase assay, PMID 15485920; enzymatic study, PMID 15485920; pull down, PMID 15485920; pull down, PMID 10523633; pull down, PMID 9819434; two hybrid, PMID 9819434; affinity chromatography technology, PMID 9819434
RAF1 physically interacts with RIPK2 (physical interaction). anti bait coimmunoprecipitation, epithelial cell, kidney cell line, PMID 10559258
RAF1 physically interacts with RRAS2 (physical interaction). two hybrid, PMID 10783161; pull down, PMID 10557073; two hybrid, PMID 12620389
RAF1 physically interacts with SHOC2 (physical interaction). anti tag coimmunoprecipitation, kidney cell line, PMID 16301319; anti tag coimmunoprecipitation, kidney cell line, PMID 10783161
RAF1 physically interacts with SPRY2 (physical interaction). coimmunoprecipitation, kidney cell line, PMID 12717443
RAF1 physically interacts with SPRY4 (physical interaction). affinity chromatography technology, PMID 12717443; coimmunoprecipitation, kidney cell line, PMID 12717443; gst pull down, PMID 12717443
RAF1 physically interacts with XIAP (physical interaction). anti tag coimmunoprecipitation, epithelial cell, kidney cell line, PMID 16964381; coimmunoprecipitation, epithelial cell, breast adenocarcinoma cell line, PMID 16964381; gst pull down, PMID 16964381; pull down, PMID 16964381; enzymatic study, PMID 16964381; two hybrid, PMID 16964381
RAF1 physically interacts with YWHAG (physical interaction). gst pull down, fibroblast, PMID 15664191
RAF1 physically interacts with YWHAQ (physical interaction). coimmunoprecipitation, epithelial cell, cervical cancer cell line, PMID 16041367; surface plasmon resonance, PMID 14688280; pull down, PMID 8663231; pull down, PMID 10757792; pull down, PMID 7479742
TSC22D3 physically interacts with RAF1 (physical interaction). anti tag coimmunoprecipitation, fibroblast, kidney, PMID 12391160; pull down, PMID 12391160